A lipid-related gene of Arabidopsis thaliana (LIPID MAPS Proteome Database).

EC Number: 1.1.1.170
Catalytic Activity: A 3-beta-hydroxysteroid-4-alpha-carboxylate + NAD(P)(+) = a 3-oxosteroid + CO(2) + NAD(P)H.
Pathway: Steroid biosynthesis; zymosterol biosynthesis; zymosterol from lanosterol: step 4/6.
Similarity: Belongs to the 3-beta-HSD family. {ECO:0000305}.
Similarity: Contains 1 reticulon domain. {ECO:0000255 PROSITE- ProRule:PRU00170}.
Subcellular Location: Endoplasmic reticulum membrane {ECO:0000250}; Multi-pass membrane protein {ECO:0000250}.
BioCyc pathways: cholesterol biosynthesis I
Reactome pathways: Cholesterol biosynthesis; Metabolism; Metabolism of lipids and lipoproteins
GO function: 3-beta-hydroxy-delta5-steroid dehydrogenase activity (IEA); sterol-4-alpha-carboxylate 3-dehydrogenase (decarboxylating) activity (IEA)
GO process: sterol biosynthetic process (IEA)
GO component: endoplasmic reticulum (IEA); integral component of membrane (IEA); plasma membrane (IDA); plasmodesma (IDA)
Domains: 3-beta hydroxysteroid dehydrogenase/isomerase; NAD(P)-binding domain; Reticulon

This is AT2G43420, 3beta-hydroxysteroid-dehydrogenase/decarboxylase isoform 3 (Arabidopsis thaliana).